A compound

Properties
Formula: C2H5N3O2
Exact mass: 103.0382
Mol weight: 103.08

Reactions
this compound + H2O <=> Urea-1-carboxylate + Ammonia (R05563, EC 3.5.1.84)
1-Carboxybiuret <=> this compound + CO2 (R12335)

Pathways
Atrazine degradation (map00791)
Metabolic pathways (map01100)
Microbial metabolism in diverse environments (map01120)

The compound described above: Biuret
KEGG compound C06555

Cross-references
CAS: 108-19-0
PubChem: 8784
PDB-CCD: C5J[PDBj]
NIKKAJI: J2.416C
